Menaquinone biosynthesis in Chloroflexus aurantiacus (strain ATCC 29366 / DSM 635 / J-10-fl)

Class: Quinol/quinone metabolism

Member: 2-succinyl-5-enolpyruvyl-6-hydroxy-3-cyclohexene-1-carboxylate synthase, gene menD (Caur_3655), UniProt A9WB45, EC 2.2.1.9
  isochorismate + 2-oxoglutarate + H(+) = 5-enolpyruvoyl-6-hydroxy-2-succinyl-cyclohex-3-ene-1-carboxylate + CO2 [RHEA:25593]
  Cofactors: Mg(2+), Mn(2+), thiamine diphosphate
  Function: Catalyzes the thiamine diphosphate-dependent decarboxylation of 2-oxoglutarate and the subsequent addition of the resulting succinic semialdehyde-thiamine pyrophosphate anion to isochorismate to yield 2-succinyl-5-enolpyruvyl-6-hydroxy-3-cyclohexene-1-carboxylate (SEPHCHC).
  Evidence for the pathway: by sequence model
